E2F5: pathway-derived functional interactions
Reactome functional interaction network. Organism: Homo sapiens.

- E2F5 inhibits (-) and is acted on by [activation, inhibition] E2F1, MAX, MYC.
- E2F5 is acted on by [activation, same complex, same reaction] TFDP1, TFDP2.
- E2F5 is acted on by [activation, same complex, shared input] CDK2.
- E2F5 is acted on by [activation] CCNE1.
- E2F5 is acted on by [catalysis] CCND1, CCND2, CCND3, CDK4, CDK6, CDKN1A, CDKN1B.
- E2F5 is functionally linked, without direction, to [same complex, same reaction, shared input] HDAC1, LIN37, LIN52, LIN54, LIN9, RBBP4.
- E2F5 is functionally linked, without direction, to [same complex, same reaction] RBL1, RBL2.
- E2F5 is functionally linked, without direction, to [same complex, shared input] CREBBP, EP300, SMAD2, SMAD3, SMAD4.
- E2F5 is functionally linked, without direction, to [same reaction] E2F4.